MNXR120564: sn-1 acyl-lipid omega-3 desaturase (ferredoxin)

Reaction: 2 a reduced ferredoxin [iron-sulfur] cluster (MNXM169) + 2 H(+) (MNXM1) + a 1-linoleoyl 2-acyl-[glycerolipid] (MNXM729058) + O2 (MNXM735438) = 2 an oxidized ferredoxin [iron-sulfur] cluster (MNXM178) + a 1-alpha-linolenoyl 2-acyl-[glycerolipid] (MNXM729449) + 2 H2O (WATER)
Mass and charge balanced.
EC numbers: 1.14.19.36 (sn-1 acyl-lipid omega-3 desaturase (ferredoxin))

The same reaction in each source database:
- MetaCyc RXN-16994: a 1-linoleoyl 2-acyl-[glycerolipid] + dioxygen + 2 a reduced ferredoxin [iron-sulfur] cluster + 2 H+ = a 1-alpha-linolenoyl 2-acyl-[glycerolipid] + 2 H2O + 2 an oxidized ferredoxin [iron-sulfur] cluster
